PHO86 (SGD:S000003653)
Organism: Saccharomyces cerevisiae S288C
Type: Gene Ontology causal activity model

Annotated activities:
- PHO86 acts in endoplasmic reticulum to Golgi vesicle-mediated transport [mutant phenotype: PMID 10655492]
- PHO86 acts in regulation of phosphate transport [mutant phenotype: PMID 10655492]
- PHO86 acts in protein folding [mutant phenotype: PMID 15623581]
- PHO86 has obsolete unfolded protein binding [mutant phenotype: PMID 15623581]
Other statements:
- PHO86 (located in endoplasmic reticulum) [direct assay: PMID 10655492]